Calligonine
KEGG compound C09089
Also called: Elaeagnine; Tetrahydroharman

[Properties]
  Formula: C12H14N2
  Exact mass: 186.1157
  Mol weight: 186.25

[Reactions]
  Tryptamine <=> Calligonine (R08483)

[Pathways]
  Indole alkaloid biosynthesis (map00901)
  Biosynthesis of alkaloids derived from shikimate pathway (map01063)

[Cross-references]
  CAS: 525-40-6
  PubChem: 11281
  KNApSAcK: C00001699
  PDB-CCD: QGH[PDBj]
  NIKKAJI: J144.137J
